Glyphosate (part 1 of 4)
Rattus norvegicus, Comparative Toxicogenomics Database, MeSH D000097797

Glyphosate affects the methylation of gene:
- Abcb5, Abcc6, Ace2, Acvr1, Adam23, Adam32, Adamts1, Adgrb2, Adgrl3, Aebp2, Afg1l, Agap1, Agrn, Aldh8a1, Amph, Ankrd28, Ano2, Anxa1, Anxa10, Ap3b1, Apaf1, Apba2, Apip, Aptx, Arb2a, Arfgef1, Arhgap22, Arhgap24, Arhgef10l, Arhgef4, Arid1b, Asb8, Asic2, Aspa, Asxl3, Atp10b, Atp2a2, Axl, B3galt1, Qtgal, Bckdhb, Bmp3, Bmp5, Bok, C1qb, C7h12orf42, Cacna1a, Cacna2d4, Cacng2, Cadps2, Calr3, Camk1d, Camk2b, Ca10, Card11, Ccdc148, Ccdc42, Ccdc7b, Ccl21, Ccr4, Cd209a, Cd33, Cdh13, Cdh22, Cdh9, Cdhr3, Cdx1, Ceacam3, Cep104, Cep135, Cep43, Cerk, Cfap206, Cfap44, Cfap45, Cfap54, Chchd5, Chd1, Chrm1, Clip2, Clstn2, Cmya5, Cnrip1, Cntn5, Cntn6, Cog5, Col11a2, Col25a1, Col5a2, Col6a6, Cox7b2, Cpa6, Cpne4, Cpq, Cpvl, Crhr1, Ctdspl, Ctnna2, Cux2, Cyp2s1, Cyp46a1, Cystm1, Cyth3, Dcaf17, Dchs2, Dhfr, Dkc1, Dner, Dpp10, Dppa4, Dtnbp1, Efna5, Ehf, Eif2ak3, Eif5, Elapor1, Eml6, Enox1, Ep400, Epb41l4b, Epha6, Ephb6, Eps15l1, Etl4, Exoc4, Eya2, Eya3, Fam110b, Fam114a1, Fam120c, Fam3c, Fam9b, Fat1, Fbxl17, Fbxw8, Fem1b, Fer, Fhod3, Fmo1, Fstl4, Fut8, Galnt18, Garnl3, Gbe1, Gdpd5, Ghitm, Gnb4, Gpr101, Gpr158, Gpr20 (PMID 35440735)
- Gpr39, Gprin2, Gramd2b, Grid2, Grik2, Grik4, Gtf2i, Guca2b, H2az1-ps2, Hcrtr2, Hdac9, Hecw1, Hecw2, Hlcs, Hmgn5, Hps1, Hs3st6, Hspa12a, Hspg2, Htatsf1, Htr4, Ift43, Igkv2-112l2, Kalrn, Kcnd2, Kcng3, Kdm5a, Klf5, Klrb1, Kmt2a, Kremen1, Ksr2, Lama3, Lamb1, Large1, Ldlrap1, Ldoc1, Lgr5, Lingo1, Lipi, Lmnb1, Lrp1b, Lrrc4c, Lyn, Macf1, Malrd1, Man1c1, Map3k4, Mapkapk3, Mark1, Mbnl1, Mbp, Mctp1, Metap2-ps1, Mipol1, Mrps35, Mrps9, Mtcl1, Mthfd1l, Mvb12b, Myo6, Nckap5, Ncor2, Ncr2, Ndrg3, Nell2, Nkapl, Nlrp4a, Nr1i3, Nrg3, Nrxn2, Nsg2, Ntm, Nudt13, Olr1675, Olr1756-ps, Opcml, Optn, Or10am5, Or10ap1-ps1, Or10ap2-ps1, Or10ax1-ps1, Or2n1j, Or2n1k, Or2n1n, Or8b35, Or9r3c, Osbpl10, Osbpl1a, Otud7a, Pde2a, Pde9a, Pex5l, Pfkfb2, Pggt1b, Phactr1, Pibf1, Pira12, Pirb, Pitpnm2, Plek, Plekha2, Polq, Polr2m-ps4, Pot1, Ppp1r7, Prex1, Prkacb, Prkg2, Prl, Proc, Prrc1, Psd3, Ptk7, Ptpn11, Ptpn3, Ptprf, Ptrh2-ps1, R3hdm1, Rab2a, Rab30, Rab31, Rap1gap, Rapgef5, Raph1, Rarb, Rars1, Rasa4, Rasgef1c, Rbfox1, Rbms3, Rbpms, Rdh7, RGD1564712, Rhbdd1, Rhd, Rims1, Rims3, Rims4, Rnf220, Rnls, Robo1, Robo2, Rpp30, Rps6kc1, Rps9-ps5, Rptor, Rsu1, Scaper, Sclt1 (PMID 35440735)
- Selp, Senp18, Serping1, Sestd1, Setd2, Sgms1, Sh3gl3, Shb, Sipa1l3, Sirpal1, Skil, Slc24a4, Slc28a1, Slc28a2, Slc29a3, Slc38a11, Slc39a11, Slc44a3, Slc44a5, Slc6a17, Slit1, Sntb1, Sntb2, Sorcs2, Sorcs3, Sox5, Specc1, Spry1, Srp68, Srrm4, Ssh2, Ssu72, St6gal2, St6galnac5, Stox2, Stx11, Sugct, Synpo2, Sytl5, Szt2, Tafa1, Tanc1, Tax1bp1, Tbc1d22a, Tc2n, Tcf23, Tcp1-ps1, Tecpr1, Tenm3, Tex15, Tll2, Tm4sf5, Tmlhe, Tmprss5, Tp53i3, Trappc11, Tspan14, Tspan5, Ttbk2, Ttc6, Ttn, Tubgcp4, Tusc3, Ubap1, Ube2e2, Ubr4, Ubr5, Umodl1, Unc5c, Unc79, Ush2a, Ust, Utp20, Vav3, Vom1r56, Vom1r84, Vom2r58, Vom2r-ps41, Vopp1, Vps13b, Vps54-ps1, Wdfy3, Wdr59, Wipf1, Wnk3, Wnt9b, Xylt1, Zdhhc14, Zdhhc2, Zdhhc20, Zfat, Zfp385d, Zfp475, Zfp516, Zfp52, Zfp804b, Zfyve28, Zgrf1 (PMID 35440735)
- Dazap2, Dnah2, Ostm1, Ptchd4, Reep3, Rn5-8s, Rnf144b, Smagp, Zswim4 (PMID 31011160)

Glyphosate results in decreased expression of mRNA:
- Acsm3, Actrt3, Adamtsl5, Ak9, Alb, Aox3, Arhgap6, Arhgap9, Armc3, Ascl3, Asic4, Atp6v1c2, Avpr1a, Baiap3, Bcl2l15, C1qtnf3, Cage1, Calml4, Calr4, Capsl, Ca12, Ca3, Casp8, Catip, Cbln2, Ccdc146, Ccdc148, Ccdc166, Ccdc180, Ccdc3, Ccdc77, Cckbr, Cdhr4, Cdk6, Cenpw, Cfap126, Cfap144, Cfap161, Cfap300, Cfap44, Cfap57, Cfap61, Cfap65, Chmp4c, Chrna3, Cilp, Cirop, Cldn2, Clec18a, Cnot6l2, Cntnap5b, Cobl, Cyb5rl, Cysltr2, Cytip, Daw1, Dnaaf4, Dnah3, Dnah6, Dnah7, Dnai3, Drc12, Drc7, Dthd1, Dynlrb2, Dynlt5, Ebf2, Efcab10, Ephx3, F5, Fam241a, Fbln7, Fcna, Fcrlb, Fgf1, Fhl2, Folr1, Folr2, Frmpd2, Fyb2, Gapdh-ps24, Gapdh-ps97, Gdnf, Glipr1l1, Glp1r, Gpc5, Gpr149, Greb1, Gstt4, H19, Hcrt, Hcrtr1, Hpgds, Htr7, Hykk, Igfbp6, Ikzf3, Irak3, Irx4, Kcnj13, Kl, Krt18, Krt24, Krt26, Krt8, Lhx9, Liat1, Lrg1, Lrrc34, Mafa, Map3k19, Map7d3, Meis2, Mfrp, Mlf1, Mospd4, Mpzl2, Ms4a6a, Msln, Mthfd2l, Myo5c, Nat8f5, Ncapg, Ndst4, Nectin4, Nme9, Nrgn, Nsa2-ps20, Oasl2, Odad4, Ostf1-ps1, Oxtr, P2rx6, Pgf, Pheta2, Pias2-ps1, Pierce1, Pirb, Plekha2, Postn, Poteh, Prlhr, Prph, Psca, Ptgdr2, Ptger4, Ptprdl, Pwwp3b, Rad21l1, Rbbp7-ps1 (PMID 38314887)
- Rbm47, Rhbdl2, Rnase12, Ror1, Rps2-ps10, Rsrc1-ps3, RT1-Da, S100a9, Samd7, Scgb1c1, Sdr42e1, Sertm1, Slc17a6, Slc5a3, Slc7a15, Slc7a3, Slc7a7, Slit1, Smim44, Snhg4, Sostdc1, Sox11, Spaca9, Spag6, Spata17, Spp1, Stc2, Syt17, T2, Tafa1, Tas2r137, Tbxas1, Tbxt, Tceal7, Tcf21, Tekt3, Tmem215, Tnnt1, Tox2, Tp73, Tssk1b, Ttc21a, Ttc22, Ttr, Ush1c, Vwa5b1, Wdr86, Wfikkn2, Zbtb2l1, Zbtb7c, Zc2hc1c, Zfhx3l, Zfp473 (PMID 38314887)
- Akr1b1, Alg5, Apip, Arl6ip1, Atp5f1b, Atp5f1d, Bcl10, Cd59b, Cdc42, Clybl, Cnot7, Cox16, Cpsf3, Ctsh, Cyp2c23, Eif2ak1, Eif2s1, Emc7, Ergic2, Fmo1, Hexb, Idh3b, Idh3g, Igsf11, Lipo1, Lypd2, Mbl1, Mrpl46, Nxpe4, Ogn, Pdcd4, Cpq, Ppp2r3c, Ppt1, Prpf8, Sdhc, Sfrp1, Slc31a2, Sucla2, Suclg2, Ten1, Tspan31, Ubxn8 (PMID 26302742)
- Ash1l, Cldn1, Gja1, Lancl1, Ocln, Tjp1 (PMID 34906888)
- Nos2, Notch1, Ptgs2, Vegfa (PMID 34953950)
- Slc12a1, Slc14a1, Trpm6, Trpv5 (PMID 37001608)
- C3, Esr1, Pgr (PMID 27463640)
- Dio3, Mb, Slc2a4 (PMID 27916585)
- Bmp2, Nr2f2 (PMID 27486271)
- Hoxa10, Lif (PMID 32640336)
- Ar (PMID 30447247)
- Cat (PMID 31226268)
- Gsr (PMID 37328116)
- Nfe2l2 (PMID 33797725)
- Sfrp4 (PMID 28780397)
- Thrb (PMID 33512083)
- Wnt5a (PMID 26688330)

Glyphosate results in increased methylation of gene:
- Abhd16a, Abtb3, Acr, Actr3b, Adamts19, Adarb1, Add1, Add3, Aldoart2, Amotl1, Ankrd13a, Anxa4, Ap4e1, Apoo, Arhgap31, Armc9, Arpc1a, Asap2, Asb10, Asic2, Axin2, B3glct, B4galt2, Bltp3b, Blzf1, Brd4, Bsdc1, Btbd8, Bud23, C7, Ca5b, Cacna2d3, Caln1, Camta1, Capn1, Capn12, Ca12, Catsper4, Ccdc106, Ccdc181, Ccdc24, Ccnjl, Cd101, Cd9, Cdc42bpa, Cdc42ep4, Cdh13, Cdyl, Chrna2, Chst9, Cit, Clic5, Cnksr3, Cntn5, Cog5, Cotl1, Cox6c-ps1, Cryz, Ctnnbl1, Cxcr4, Cyct, Cyp2b12, Cyp2e1, Dctd, Dhrs2l1, Dnah11, Dnajc30, Dnmt3a, Dock9, Dpy30, Dscam, Dusp7, Edil3, Ehmt2, Emid1, Enpp1, Epg5, Ephx2, Ephx3, Esrrg, Fam151b, Fam184b, Far2, Fat3, Fnip2, Fryl, Galnt18, Gbx1, Gkn1, Gkn2, Gkn3, Glis3, Glrx5, Gnao1, Gpr161, Gramd1c, Gstcd, Guca1a, Guca1b, Gys1, Hadh, Hcar2, Hhat, Hkdc1, Homer2, Hs3st5, Hs6st3, Hspa5, Hyal1, Hyal3, Ifnlr1, Ifrd2, Igsf11, Iqgap2, Kalrn, Kcnj15, Kif12, Klhl29, Klhl9, Krt13, Ksr2, Lhb, Lmf2, Lpar3, Lrrc75b, Lsmem2, Ly6g6d, Ly6g6e, Ly6g6f, Manba, Map1b, Mapk10, Mcm9, Med13l, Meox1, Mospd2, Myo10, Myo16, Myo5b, Myo5c, Naa80, Ncaph2, Ndrg3, Nedd4l, Negr1, Nlrp14, Nlrp3, Nmnat2, Notch1, Notch4 (PMID 31011160)
- Npas2, Nrxn1, Ntf4, Nubpl, Nxpe1, Obscn, Olig3, Or10a3c, Or2b11, Padi2, Pard3, Phactr3, Pitpnb, Pkd1l1, Pkd1l2, Pop1, Ppp1r21, Prdm2, Prox1, Prss45, Prss46, Prss50, Ptk2b, Rab43, Rabepk, Ramp1, Ranbp17, Rap1a, Rasgef1c, Rassf5, Rbm19, Rfx4, Rhbdd3, Rida, Rpl29l1, Rps6kc1, Rufy4, Runx1t1, Rusc2, Rusf1, Ruvbl2, Samd4a, Scamp5, Scfd2, Sdhb, Sec24d, Serpina9, Sh3rf1, Shank3, Shld1, Skap1, Slc12a1, Slc22a20, Slc44a4, Slc4a8, Slc6a9, Slco1a8, Slco4a1, Slit3, Slu7, Sox5, Spata17, Spats1, Spetex2f, Spns3, Srgap1, LOC134484260, St6galnac5, Sulf2, Sult1e1, Supv3l1, Svop, Syce1, Tacc2, Tbc1d22a, Tcf4, Tdpoz2l2, Thap12, Tiam1, Tigit, Tmem158, Tmem232, Tmem30c, Tnfrsf1b, Tns1, Tox3, Ttbk1, Ttc17, Ttc28, Tvp23a, Tymp, Tyw1, Tyw3, U2af2, Umodl1, Unc79, Ush2a, Usp30, Utrn, Vps37d, Wasf3, Wipf3, Wscd2, Yap1, Zbtb12, Zbtb46, Zfp277, Zfp449, Zfyve16 (PMID 31011160)

Glyphosate results in increased expression of mRNA:
- Adcy10, Ankrd48, Aox2, Apobr, Arl5c, Asmt, Astn1, Atp12a, Bhlha15, BICDL3P, Birc7, C14h1orf146, C3h11orf91, Card9, Cherpl1, Chrdl1, Cldn14, Cntn2, Cpne1, Ctla2a, Dab1, Ddx3y, Doc2a, Eef2kmt, Efnb1, Fbxl14-ps2, Fgf7, Fignl1, Fos, Foxc2, Galnt15, Gipc3, Gpr88, Gypa, Hmbox1, Hoxb5, Hoxd4, Il1rl1, Irf4, Itgb1bp2, Kcna5, Kif18a, Krtcap3, Loxl2, Mr1, Msh5, Mtarc1, Myl3, Neil2, Nfe2l3, Nfia, Nfix, Npas4, Npffr1, Nr4a3, Pbk, Pik3r5, Plcb2, Rasgrp4, Reln, Rpl10-ps3, Rplp1-ps1, Rps9-ps7, Sap25, Scnn1a, Scp2d1, Shh, Sirpb3, Ska1, Slc30a8, Slc39a5, Slc5a2, Smokl3, Speer4cl1, Speer4cl6, Srpk3, Sspo, Tekt5l1, Traf5, Trim50, Ugt1a7c, Zfp605l1, Znf726l-ps1 (PMID 38314887)
- Alb, Ankrd17, Arfgap1, Arid4b, Atp13a1, Atxn1, Baz2a, Becn1, Brd1, Brd4, C1qb, Ccdc107, Ccnt2, Ccz1, Cdk12, Cpsf2, Cpsf7, Ddx39a, Ddx39b, Dnmt3a, Dot1l, Ehmt1, Ehmt2, Gabbr1, Gas5, Haus6, Hnrnpf, Hnrnpl, Ino80d, Isy1, Kmt2b, Kmt2d, Kmt5c, Luc7l3, Mapk8ip3, Men1, Mir186, Snora58, Ncor2, mt-Nd3, Nsd1, Pnisr, Pnn, Prpf39, Prpf4b, Psme3ip1, Rpph1, Rn5-8s, Rn5s, Rnpepl1, Rpl10, Rpl18, Rpl30, Rps12l12, Rps16, Sem1, Setdb1, Sf3a1, Sf3b5, Smarcb1, SNHG6, Srek1, Taf1d, Tet3, Zfas1 (PMID 26302742)
- Clec2g, Dusp1, Dusp6, Gadd45g, Ier3, Nr1d1, Nr1d2, Zfp422 (PMID 34850229)
- Nkx2-1, Pax8, Slc5a5, Tg, Tpo, Tshr (PMID 36462676)
- Casp3, Il1b, Mapk3, Nfkb1, Tnf (PMID 32045792)
- Ddit3, Esr1, Esr2, Nox1, Smcp (PMID 34906888)
- Gpx1, Hif1a, Ngb, Ptgs1 (PMID 31226268)
- Myh6, Thra, Thrb (PMID 27916585)
- Bax, Myc (PMID 33797725)
- Cyp19a1, Gper1 (PMID 24930125)
- Flt1, Il10 (PMID 34953950)
- Fshb, Lhb (PMID 22120950)
- Glrx, Hsd3b1 (PMID 37328116)
- Mt1a, Mt2 (PMID 30821249)
- Dkk1 (PMID 28780397)
- Dnmt3b (PMID 34542374)
- Havcr1 (PMID 37001608)
- Slc16a2 (PMID 33512083)

Glyphosate results in decreased methylation of gene:
- Adgrv1, Anapc4, Anapc5, Angpt1, Aopep, Arhgap22, Arhgef12, Arhgef18, Atp8b4, B3gat2, B4galt6, Basp1, Bola1, Cacna1e, Cbx2, Cbx6, Ccdc138, Ccser1, Chd5, Clec2d, Clec2dl1, Cmtr1, Cplx3, Dact3, Dcaf4, Dcps, Dleu7, Dnase2b, Uox, Dnm3, Dpy19l3, Dpy19l4, Dym, Dync1h1, Dzip1, Eda2r, Efna2, Efnb3, Elfn1, Fam171a1, Farp1, Fbxl17, Fcrla, Fcrlb, Fras1, Fry, Greb1, Grk6, Gse1, Ift22, Inava, Iqch, Irak2, Irak4, Itga9, Jsrp1, Lamc3, Limch1, Lipi, Lrfn3, Ltbp1, Megf10, Msr1, Msrb3, Myo1b, Myo9a, Naf1, Ndufa10l1, Nkpd1, Nmnat1, Oaz1, Olr623, Or10g3c, Or5k16, Or5k17, Or6b2, Pcdh15, Pdss1, Pex11g, Pgbd5, Phf20l1, Phf24, Phldb2, Plce1, Plec, Poc1a, Ppp1r37, Ppp2r5c, Prkca, Prnp, Rapgef5, Reln, Rilpl1, Rin3, Ryk, Scamp2, Sdk2, Sertad2, Sft2d2, Slc12a9, Slc13a3, Slc20a1, Slc44a3, Slc45a1, SLCO1A2, St3gal4, Stk24, Stx12, Sv2a, Syndig1l, Tbc1d5, Tenm4, Tll2, Tmed2, Tmem117, Trappc6a, Trip6, Trpm3, Ulk3, Urah, Vom1r73, Zbtb20, Zfhx3, Zfp536 (PMID 31011160)

Glyphosate results in increased expression of protein:
- Esr1, Hoxa10, Pgr, Wnt7a (PMID 27287056)
- Alb, Gpt (PMID 25067936)
- Ar, Prl (PMID 30447247)
- Casp3, Pcna (PMID 33797725)
- Cyp19a1, Gper1 (PMID 24930125)
- Ctnnb1 (PMID 28780397)
- Esr2 (PMID 27463640)
- Havcr1 (PMID 24361898)
- Lhb (PMID 22120950)
- Mki67 (PMID 27486271)
- Nox1 (PMID 34906888)
- Tgfb1 (PMID 34953950)
- Tnf (PMID 21784030)

Glyphosate results in decreased expression of protein:
- Cldn1, Ctnnb1, Gja1, Gpx1, Ocln, Sod2, Tjp1 (PMID 34906888)
- Ccng1, Cdkn1b, Esr1, Pgr (PMID 27486271)
- Calca, Cat, Tg (PMID 32145347)
- Pdyn (PMID 34474092)
- Tshb (PMID 27916585)
- Wnt5a (PMID 26688330)
- Wnt7a (PMID 28780397)

Glyphosate affects the expression of mRNA:
- Dio2, Slc16a2, Slco1c1 (PMID 27916585)
- Myo9b, Oaz2, Slc22a23 (PMID 26302742)
- Angpt2 (PMID 34953950)
- Slc2a9 (PMID 37001608)

Glyphosate results in increased activity of protein:
- Cat, G6pd, Gsr (PMID 23820267)
- Gpt (PMID 33797725)
- Gpx1 (PMID 25403740)

Glyphosate affects the expression of protein:
- Esr1 (PMID 27463640)
- Pdyn (PMID 34474092)
- S100b (PMID 28627408)
- Vegfa (PMID 34953950)
- Wnt5a (PMID 28780397)

Glyphosate results in decreased activity of protein:
- G6pd, Gpt (PMID 24636977)
- Ache (PMID 28627408)
- Cat (PMID 25403740)

Glyphosate results in increased phosphorylation of protein:
- Mapk1, Mapk3 (PMID 28627408)

Glyphosate affects the splicing of mRNA:
- Esr1 (PMID 30447247)

Glyphosate results in decreased methylation of promoter:
- Esr1 (PMID 30391669)

Glyphosate results in increased expression of mRNA alternative form:
- Esr1 (PMID 30391669)

Glyphosate results in increased methylation of promoter:
- Esr1 (PMID 30447247)

Glyphosate results in decreased expression of:
- Prm1 (PMID 24930125)

Glyphosate results in decreased phosphorylation of protein:
- Rela (PMID 28627408)

Glyphosate results in increased secretion of protein:
- Tshb (PMID 32145347)

Interactions in context:
- [azoxystrobin co-treated with 2-chloro-N-(4-chlorobiphenyl-2-yl)nicotinamide co-treated with Chlorpyrifos co-treated with Glyphosate co-treated with imidacloprid co-treated with Thiabendazole] results in increased methylation of 1700012B07RIKL gene (PMID 33854195)
- [azoxystrobin co-treated with 2-chloro-N-(4-chlorobiphenyl-2-yl)nicotinamide co-treated with Chlorpyrifos co-treated with Glyphosate co-treated with imidacloprid co-treated with Thiabendazole] results in increased methylation of ACOT2 gene (PMID 33854195)
- [azoxystrobin co-treated with 2-chloro-N-(4-chlorobiphenyl-2-yl)nicotinamide co-treated with Chlorpyrifos co-treated with Glyphosate co-treated with imidacloprid co-treated with Thiabendazole] results in decreased expression of ACOT4 mRNA (PMID 33854195)
- [azoxystrobin co-treated with 2-chloro-N-(4-chlorobiphenyl-2-yl)nicotinamide co-treated with Chlorpyrifos co-treated with Glyphosate co-treated with imidacloprid co-treated with Thiabendazole] results in decreased expression of ACY1 mRNA (PMID 33854195)
- [azoxystrobin co-treated with 2-chloro-N-(4-chlorobiphenyl-2-yl)nicotinamide co-treated with Chlorpyrifos co-treated with Glyphosate co-treated with imidacloprid co-treated with Thiabendazole] results in increased methylation of ADAM15 gene (PMID 33854195)
- [azoxystrobin co-treated with 2-chloro-N-(4-chlorobiphenyl-2-yl)nicotinamide co-treated with Chlorpyrifos co-treated with Glyphosate co-treated with imidacloprid co-treated with Thiabendazole] results in increased methylation of ADAMTSL3 gene (PMID 33854195)
- [azoxystrobin co-treated with 2-chloro-N-(4-chlorobiphenyl-2-yl)nicotinamide co-treated with Chlorpyrifos co-treated with Glyphosate co-treated with imidacloprid co-treated with Thiabendazole] results in increased expression of ADCY6 mRNA (PMID 33854195)
- [azoxystrobin co-treated with 2-chloro-N-(4-chlorobiphenyl-2-yl)nicotinamide co-treated with Chlorpyrifos co-treated with Glyphosate co-treated with imidacloprid co-treated with Thiabendazole] results in decreased expression of ADRM1 mRNA (PMID 33854195)
- [azoxystrobin co-treated with 2-chloro-N-(4-chlorobiphenyl-2-yl)nicotinamide co-treated with Chlorpyrifos co-treated with Glyphosate co-treated with imidacloprid co-treated with Thiabendazole] results in decreased expression of AFP mRNA (PMID 33854195)
- [azoxystrobin co-treated with 2-chloro-N-(4-chlorobiphenyl-2-yl)nicotinamide co-treated with Chlorpyrifos co-treated with Glyphosate co-treated with imidacloprid co-treated with Thiabendazole] results in decreased expression of AGT mRNA (PMID 33854195)
- [azoxystrobin co-treated with 2-chloro-N-(4-chlorobiphenyl-2-yl)nicotinamide co-treated with Chlorpyrifos co-treated with Glyphosate co-treated with imidacloprid co-treated with Thiabendazole] results in decreased methylation of AIG1 gene (PMID 33854195)
- [azoxystrobin co-treated with 2-chloro-N-(4-chlorobiphenyl-2-yl)nicotinamide co-treated with Chlorpyrifos co-treated with Glyphosate co-treated with imidacloprid co-treated with Thiabendazole] results in increased expression of AKAP8 mRNA (PMID 33854195)
- [azoxystrobin co-treated with 2-chloro-N-(4-chlorobiphenyl-2-yl)nicotinamide co-treated with Chlorpyrifos co-treated with Glyphosate co-treated with imidacloprid co-treated with Thiabendazole] results in increased expression of AKAP8L mRNA (PMID 33854195)
- Zinc inhibits the reaction [Glyphosate results in increased expression of ALB protein] (PMID 25067936)
- [azoxystrobin co-treated with 2-chloro-N-(4-chlorobiphenyl-2-yl)nicotinamide co-treated with Chlorpyrifos co-treated with Glyphosate co-treated with imidacloprid co-treated with Thiabendazole] results in decreased expression of ALDH9A1 mRNA (PMID 33854195)
- [azoxystrobin co-treated with 2-chloro-N-(4-chlorobiphenyl-2-yl)nicotinamide co-treated with Chlorpyrifos co-treated with Glyphosate co-treated with imidacloprid co-treated with Thiabendazole] results in decreased expression of ALG2 mRNA (PMID 33854195)
- [azoxystrobin co-treated with 2-chloro-N-(4-chlorobiphenyl-2-yl)nicotinamide co-treated with Chlorpyrifos co-treated with Glyphosate co-treated with imidacloprid co-treated with Thiabendazole] results in decreased expression of ANGPTL4 mRNA (PMID 33854195)
- [azoxystrobin co-treated with 2-chloro-N-(4-chlorobiphenyl-2-yl)nicotinamide co-treated with Chlorpyrifos co-treated with Glyphosate co-treated with imidacloprid co-treated with Thiabendazole] results in increased expression of ANKS3 mRNA (PMID 33854195)
- [azoxystrobin co-treated with 2-chloro-N-(4-chlorobiphenyl-2-yl)nicotinamide co-treated with Chlorpyrifos co-treated with Glyphosate co-treated with imidacloprid co-treated with Thiabendazole] results in decreased expression of ANXA11 mRNA (PMID 33854195)
- [azoxystrobin co-treated with 2-chloro-N-(4-chlorobiphenyl-2-yl)nicotinamide co-treated with Chlorpyrifos co-treated with Glyphosate co-treated with imidacloprid co-treated with Thiabendazole] results in increased expression of APLF mRNA (PMID 33854195)
- [azoxystrobin co-treated with 2-chloro-N-(4-chlorobiphenyl-2-yl)nicotinamide co-treated with Chlorpyrifos co-treated with Glyphosate co-treated with imidacloprid co-treated with Thiabendazole] results in increased expression of APOF mRNA (PMID 33854195)
- [azoxystrobin co-treated with 2-chloro-N-(4-chlorobiphenyl-2-yl)nicotinamide co-treated with Chlorpyrifos co-treated with Glyphosate co-treated with imidacloprid co-treated with Thiabendazole] results in increased expression of ARF2 mRNA (PMID 33854195)
- [azoxystrobin co-treated with 2-chloro-N-(4-chlorobiphenyl-2-yl)nicotinamide co-treated with Chlorpyrifos co-treated with Glyphosate co-treated with imidacloprid co-treated with Thiabendazole] results in decreased methylation of ARPC1A gene (PMID 33854195)
- [azoxystrobin co-treated with 2-chloro-N-(4-chlorobiphenyl-2-yl)nicotinamide co-treated with Chlorpyrifos co-treated with Glyphosate co-treated with imidacloprid co-treated with Thiabendazole] results in increased expression of ASB7 mRNA (PMID 33854195)
- [azoxystrobin co-treated with 2-chloro-N-(4-chlorobiphenyl-2-yl)nicotinamide co-treated with Chlorpyrifos co-treated with Glyphosate co-treated with imidacloprid co-treated with Thiabendazole] results in decreased expression of ASS1 mRNA (PMID 33854195)
- [azoxystrobin co-treated with 2-chloro-N-(4-chlorobiphenyl-2-yl)nicotinamide co-treated with Chlorpyrifos co-treated with Glyphosate co-treated with imidacloprid co-treated with Thiabendazole] results in increased expression of ATOSA mRNA (PMID 33854195)
- [azoxystrobin co-treated with 2-chloro-N-(4-chlorobiphenyl-2-yl)nicotinamide co-treated with Chlorpyrifos co-treated with Glyphosate co-treated with imidacloprid co-treated with Thiabendazole] results in decreased expression of ATP5MC1 mRNA (PMID 33854195)
- [azoxystrobin co-treated with 2-chloro-N-(4-chlorobiphenyl-2-yl)nicotinamide co-treated with Chlorpyrifos co-treated with Glyphosate co-treated with imidacloprid co-treated with Thiabendazole] results in decreased expression of ATP6V0D1 mRNA (PMID 33854195)
- [azoxystrobin co-treated with 2-chloro-N-(4-chlorobiphenyl-2-yl)nicotinamide co-treated with Chlorpyrifos co-treated with Glyphosate co-treated with imidacloprid co-treated with Thiabendazole] results in decreased expression of BAG3 mRNA (PMID 33854195)
- [azoxystrobin co-treated with 2-chloro-N-(4-chlorobiphenyl-2-yl)nicotinamide co-treated with Chlorpyrifos co-treated with Glyphosate co-treated with imidacloprid co-treated with Thiabendazole] results in decreased expression of BANP mRNA (PMID 33854195)
- Acetylcysteine inhibits the reaction [Glyphosate results in increased expression of BAX mRNA] (PMID 33797725)
- [Surface-Active Agents co-treated with Glyphosate] results in increased expression of BAX protein (PMID 23099315)
- [Surface-Active Agents co-treated with Glyphosate] results in decreased expression of BCL2 protein (PMID 23099315)
- [azoxystrobin co-treated with 2-chloro-N-(4-chlorobiphenyl-2-yl)nicotinamide co-treated with Chlorpyrifos co-treated with Glyphosate co-treated with imidacloprid co-treated with Thiabendazole] results in increased expression of BCL9 mRNA (PMID 33854195)
- BECN1 results in increased susceptibility to Glyphosate (PMID 22504123)
- [azoxystrobin co-treated with 2-chloro-N-(4-chlorobiphenyl-2-yl)nicotinamide co-treated with Chlorpyrifos co-treated with Glyphosate co-treated with imidacloprid co-treated with Thiabendazole] results in decreased expression of BHMT mRNA (PMID 33854195)
- [azoxystrobin co-treated with 2-chloro-N-(4-chlorobiphenyl-2-yl)nicotinamide co-treated with Chlorpyrifos co-treated with Glyphosate co-treated with imidacloprid co-treated with Thiabendazole] results in decreased expression of C1QC mRNA (PMID 33854195)
- [azoxystrobin co-treated with 2-chloro-N-(4-chlorobiphenyl-2-yl)nicotinamide co-treated with Chlorpyrifos co-treated with Glyphosate co-treated with imidacloprid co-treated with Thiabendazole] results in increased expression of CAMK2G mRNA (PMID 33854195)
- [azoxystrobin co-treated with 2-chloro-N-(4-chlorobiphenyl-2-yl)nicotinamide co-treated with Chlorpyrifos co-treated with Glyphosate co-treated with imidacloprid co-treated with Thiabendazole] results in decreased expression of CAP1 mRNA (PMID 33854195)
- [azoxystrobin co-treated with 2-chloro-N-(4-chlorobiphenyl-2-yl)nicotinamide co-treated with Chlorpyrifos co-treated with Glyphosate co-treated with imidacloprid co-treated with Thiabendazole] results in increased expression of CAPS2 mRNA (PMID 33854195)
- Acetylcysteine inhibits the reaction [Glyphosate results in increased expression of CASP3 protein] (PMID 33797725)
- [Surface-Active Agents co-treated with Glyphosate] results in increased activity of CASP3 protein (PMID 23099315)
- [Surface-Active Agents co-treated with Glyphosate] results in increased activity of CASP7 protein (PMID 23099315)
- [Surface-Active Agents co-treated with Glyphosate] results in increased activity of CASP9 protein (PMID 23099315)
- [Atrazine co-treated with Glyphosate] results in decreased activity of CAT protein (PMID 25403740)
- NOX1 protein affects the reaction [Glyphosate results in decreased expression of CAT protein] (PMID 34906888)
- Quercetin inhibits the reaction [Glyphosate results in decreased activity of CAT protein] (PMID 30821249)
- [azoxystrobin co-treated with 2-chloro-N-(4-chlorobiphenyl-2-yl)nicotinamide co-treated with Chlorpyrifos co-treated with Glyphosate co-treated with imidacloprid co-treated with Thiabendazole] results in decreased expression of CBS mRNA (PMID 33854195)
- [azoxystrobin co-treated with 2-chloro-N-(4-chlorobiphenyl-2-yl)nicotinamide co-treated with Chlorpyrifos co-treated with Glyphosate co-treated with imidacloprid co-treated with Thiabendazole] results in increased expression of CCDC125 mRNA (PMID 33854195)
- [azoxystrobin co-treated with 2-chloro-N-(4-chlorobiphenyl-2-yl)nicotinamide co-treated with Chlorpyrifos co-treated with Glyphosate co-treated with imidacloprid co-treated with Thiabendazole] results in increased expression of CCNL1 mRNA (PMID 33854195)
- [azoxystrobin co-treated with 2-chloro-N-(4-chlorobiphenyl-2-yl)nicotinamide co-treated with Chlorpyrifos co-treated with Glyphosate co-treated with imidacloprid co-treated with Thiabendazole] results in decreased expression of CDKN1A mRNA (PMID 33854195)
- [azoxystrobin co-treated with 2-chloro-N-(4-chlorobiphenyl-2-yl)nicotinamide co-treated with Chlorpyrifos co-treated with Glyphosate co-treated with imidacloprid co-treated with Thiabendazole] results in decreased expression of CEBPD mRNA (PMID 33854195)
- [azoxystrobin co-treated with 2-chloro-N-(4-chlorobiphenyl-2-yl)nicotinamide co-treated with Chlorpyrifos co-treated with Glyphosate co-treated with imidacloprid co-treated with Thiabendazole] results in increased expression of CEP85 mRNA (PMID 33854195)
- [azoxystrobin co-treated with 2-chloro-N-(4-chlorobiphenyl-2-yl)nicotinamide co-treated with Chlorpyrifos co-treated with Glyphosate co-treated with imidacloprid co-treated with Thiabendazole] results in decreased expression of CERK mRNA (PMID 33854195)
- [azoxystrobin co-treated with 2-chloro-N-(4-chlorobiphenyl-2-yl)nicotinamide co-treated with Chlorpyrifos co-treated with Glyphosate co-treated with imidacloprid co-treated with Thiabendazole] results in decreased expression of CFB mRNA (PMID 33854195)
- [azoxystrobin co-treated with 2-chloro-N-(4-chlorobiphenyl-2-yl)nicotinamide co-treated with Chlorpyrifos co-treated with Glyphosate co-treated with imidacloprid co-treated with Thiabendazole] results in decreased expression of CFL1 mRNA (PMID 33854195)
- [azoxystrobin co-treated with 2-chloro-N-(4-chlorobiphenyl-2-yl)nicotinamide co-treated with Chlorpyrifos co-treated with Glyphosate co-treated with imidacloprid co-treated with Thiabendazole] results in decreased expression of CHCHD10 mRNA (PMID 33854195)
- [azoxystrobin co-treated with 2-chloro-N-(4-chlorobiphenyl-2-yl)nicotinamide co-treated with Chlorpyrifos co-treated with Glyphosate co-treated with imidacloprid co-treated with Thiabendazole] results in increased expression of CHEK2 mRNA (PMID 33854195)
- [azoxystrobin co-treated with 2-chloro-N-(4-chlorobiphenyl-2-yl)nicotinamide co-treated with Chlorpyrifos co-treated with Glyphosate co-treated with imidacloprid co-treated with Thiabendazole] results in increased expression of CIRBP mRNA (PMID 33854195)
- [azoxystrobin co-treated with 2-chloro-N-(4-chlorobiphenyl-2-yl)nicotinamide co-treated with Chlorpyrifos co-treated with Glyphosate co-treated with imidacloprid co-treated with Thiabendazole] results in increased expression of CLCF1 mRNA (PMID 33854195)
- Acetylcysteine inhibits the reaction [Glyphosate results in decreased expression of CLDN1 protein] (PMID 34906888)
- NOX1 protein affects the reaction [Glyphosate results in decreased expression of CLDN1 protein] (PMID 34906888)
- [azoxystrobin co-treated with 2-chloro-N-(4-chlorobiphenyl-2-yl)nicotinamide co-treated with Chlorpyrifos co-treated with Glyphosate co-treated with imidacloprid co-treated with Thiabendazole] results in increased expression of CLEC2G mRNA (PMID 33854195)
- [azoxystrobin co-treated with 2-chloro-N-(4-chlorobiphenyl-2-yl)nicotinamide co-treated with Chlorpyrifos co-treated with Glyphosate co-treated with imidacloprid co-treated with Thiabendazole] results in decreased expression of CLU mRNA (PMID 33854195)
- [azoxystrobin co-treated with 2-chloro-N-(4-chlorobiphenyl-2-yl)nicotinamide co-treated with Chlorpyrifos co-treated with Glyphosate co-treated with imidacloprid co-treated with Thiabendazole] results in decreased expression of CNDP2 mRNA (PMID 33854195)
- [azoxystrobin co-treated with 2-chloro-N-(4-chlorobiphenyl-2-yl)nicotinamide co-treated with Chlorpyrifos co-treated with Glyphosate co-treated with imidacloprid co-treated with Thiabendazole] results in decreased expression of CPT2 mRNA (PMID 33854195)
- [azoxystrobin co-treated with 2-chloro-N-(4-chlorobiphenyl-2-yl)nicotinamide co-treated with Chlorpyrifos co-treated with Glyphosate co-treated with imidacloprid co-treated with Thiabendazole] results in decreased expression of CRY1 mRNA (PMID 33854195)
- [azoxystrobin co-treated with 2-chloro-N-(4-chlorobiphenyl-2-yl)nicotinamide co-treated with Chlorpyrifos co-treated with Glyphosate co-treated with imidacloprid co-treated with Thiabendazole] results in increased expression of CSPP1 mRNA (PMID 33854195)
- [azoxystrobin co-treated with 2-chloro-N-(4-chlorobiphenyl-2-yl)nicotinamide co-treated with Chlorpyrifos co-treated with Glyphosate co-treated with imidacloprid co-treated with Thiabendazole] results in increased expression of CSRNP1 mRNA (PMID 33854195)
- [azoxystrobin co-treated with 2-chloro-N-(4-chlorobiphenyl-2-yl)nicotinamide co-treated with Chlorpyrifos co-treated with Glyphosate co-treated with imidacloprid co-treated with Thiabendazole] results in decreased methylation of CTH gene (PMID 33854195)
- [azoxystrobin co-treated with 2-chloro-N-(4-chlorobiphenyl-2-yl)nicotinamide co-treated with Chlorpyrifos co-treated with Glyphosate co-treated with imidacloprid co-treated with Thiabendazole] results in increased expression of CTNNAL1 mRNA (PMID 33854195)
- [azoxystrobin co-treated with 2-chloro-N-(4-chlorobiphenyl-2-yl)nicotinamide co-treated with Chlorpyrifos co-treated with Glyphosate co-treated with imidacloprid co-treated with Thiabendazole] results in increased expression of CUX2 mRNA (PMID 33854195)
- [Surface-Active Agents co-treated with Glyphosate] affects the localization of CYCS protein (PMID 23099315)
- [azoxystrobin co-treated with 2-chloro-N-(4-chlorobiphenyl-2-yl)nicotinamide co-treated with Chlorpyrifos co-treated with Glyphosate co-treated with imidacloprid co-treated with Thiabendazole] results in decreased expression of CYP2C22 mRNA (PMID 33854195)
